mmu-miR-338-5p
Mus musculus, miRTarBase

Content: experimentally tested microRNA to target interactions; genes are those of the organism named

Weak evidence from HITS-CLIP, PMID 21258322 (3):
- Map2k7 (mitogen-activated protein kinase kinase 7)
- Tnfrsf10b (tumor necrosis factor receptor superfamily, member 10b)
- Mplkip (M-phase specific PLK1 intereacting protein)

Weak evidence from HITS-CLIP, PMID 23142080 (4):
Ctdspl2, Elfn1, Rbm28, Sash1

Weak evidence from HITS-CLIP, PMID 25083871 (26):
- Adam9 (ADAM metallopeptidase domain 9)
- Ankrd17 (ankyrin repeat domain 17)
- Bcl2l11 (BCL2 like 11)
- Boc (BOC cell adhesion associated, oncogene regulated)
- Cecr2 (CECR2, histone acetyl-lysine reader)
- Col24a1 (collagen, type XXIV, alpha 1)
- Crebrf (CREB3 regulatory factor)
- Csgalnact2 (chondroitin sulfate N-acetylgalactosaminyltransferase 2)
- Cxadr (coxsackie virus and adenovirus receptor)
- Dck (deoxycytidine kinase)
- Ereg (epiregulin)
- Gfra2 (glial cell line derived neurotrophic factor family receptor alpha 2)
- Gpkow (G patch domain and KOW motifs)
- Hnrnpul2 (heterogeneous nuclear ribonucleoprotein U-like 2)
- Ifi44 (interferon-induced protein 44)
- Il17ra (interleukin 17 receptor A)
- Itga4 (integrin alpha 4)
- Lekr1 (leucine, glutamate and lysine rich 1)
- Pcdh20 (protocadherin 20)
- Plaur (plasminogen activator, urokinase receptor)
- Slc35a3 (solute carrier family 35 (UDP-N-acetylglucosamine (UDP-GlcNAc) transporter), member 3)
- Tec (tec protein tyrosine kinase)
- Tiprl (TIP41, TOR signalling pathway regulator-like (S. cerevisiae))
- Zcchc10 (zinc finger, CCHC domain containing 10)
- Zeb2 (zinc finger E-box binding homeobox 2)
- Zfp609 (zinc finger protein 609)
